One subsystem of Escherichia_coli_MG1655_HMOs (BioModels MODEL2405300001), a genome-scale metabolic model of Escherichia coli: 3 reactions and 4 genes.
The model assigns no subsystems; reactions are grouped by the KEGG pathway of their KEGG reaction, so a group may be only a fragment of its pathway.

1. Isochorismate synthase, EC 5.4.4.2
   Chorismate <=> Isochorismate  (cytosol)

2. Isochorismatase, EC 3.3.2.1
   H2O + Isochorismate => 2,3-Dihydro-2,3-dihydroxybenzoate + Pyruvate  (cytosol)
   Genes: NP_415127.1 or NP_416381.2

3. 2,3-dihydro-2,3-dihydroxybenzoate dehydrogenase, EC 1.3.1.28
   2,3-Dihydro-2,3-dihydroxybenzoate + NAD+ <=> 2,3-Dihydroxybenzoate + H+ + NADH  (cytosol)
   Genes: NP_415128.1 or NP_416641.1

Subsystem: Biosynthesis of siderophore group nonribosomal peptides